Organism: Saccharolobus islandicus (strain M.16.4 / Kamchatka #3) (Sulfolobus islandicus)

Member: [LysW]-lysine/[LysW]-ornithine hydrolase, gene lysK (M164_1984), UniProt C4KJ24, EC 3.5.1.130, 3.5.1.132
  [amino-group carrier protein]-C-terminal-gamma-(L-lysyl)-L-glutamate + H2O = [amino-group carrier protein]-C-terminal-L-glutamate + L-lysine [RHEA:48684]
  [amino-group carrier protein]-C-terminal-gamma-(L-ornithyl)-L-glutamate + H2O = [amino-group carrier protein]-C-terminal-L-glutamate + L-ornithine [RHEA:52676]
  Cofactors: Zn(2+), Co(2+)
  Location: Cytoplasm
  Function: Catalyzes the release of L-lysine from [LysW]-gamma-L-lysine and the release of L-ornithine from [LysW]-L-ornithine.
  Evidence for the pathway: by sequence model
Member: [LysW]-aminoadipate/[LysW]-glutamate kinase, gene lysZ (M164_1989), UniProt C4KJ29, EC 2.7.2.17, 2.7.2.19
  [amino-group carrier protein]-C-terminal-N-(1,4-dicarboxybutan-1-yl)-L-glutamine + ATP = [amino-group carrier protein]-C-terminal-N-(1-carboxy-5-phosphooxy-5-oxopentan-1-yl)-L-glutamine + ADP [RHEA:41944]
  [amino-group carrier protein]-C-terminal-gamma-(L-glutamyl)-L-glutamate + ATP = [amino-group carrier protein]-C-terminal-gamma-(5-phospho-L-glutamyl)-L-glutamate + ADP [RHEA:52632]
  Location: Cytoplasm
  Function: Involved in both the arginine and lysine biosynthetic pathways. Phosphorylates the LysW-bound precursors glutamate (for arginine biosynthesis), respectively alpha-aminoadipate (for lysine biosynthesis).
  Evidence for the pathway: by sequence model

Sub-pathway: carbamoyl phosphate from bicarbonate
Step 1 of 1: Carbamoyl phosphate synthase large chain, gene carB (M164_1490), UniProt C4KHM7, EC 6.3.4.16, 6.3.5.5
  hydrogencarbonate + L-glutamine + 2 ATP + H2O = carbamoyl phosphate + L-glutamate + 2 ADP + phosphate + 2 H(+) [RHEA:18633]
  hydrogencarbonate + NH4(+) + 2 ATP = carbamoyl phosphate + 2 ADP + phosphate + 2 H(+) [RHEA:18029]
  Cofactors: Mg(2+), Mn(2+)
  Function: Large subunit of the glutamine-dependent carbamoyl phosphate synthetase (CPSase). CPSase catalyzes the formation of carbamoyl phosphate from the ammonia moiety of glutamine, carbonate, and phosphate donated by ATP, constituting the first step of 2 biosynthetic pathways, one leading to arginine and/or urea and the other to pyrimidine nucleotides. The large subunit (synthetase) binds the substrates ammonia (free or transferred from glutamine from the small subunit), hydrogencarbonate and ATP and carries out an ATP-coupled ligase reaction, activating hydrogencarbonate by forming carboxy phosphate which reacts with ammonia to form carbamoyl phosphate.
  Evidence for the pathway: by sequence model

Pathway: L-arginine biosynthesis (amino-acid biosynthesis) in Saccharolobus islandicus (strain M.16.4 / Kamchatka #3) (Sulfolobus islandicus).
